Pathway figure: Sphingolipids and their metabolites in CNS diseases
Paper: The physiological and pathological effects of sphingolipid metabolism and signaling in the central nervous system. Tian Li, et al. Brain Pathol. 2026 Jan;36(1). PMC12695701, F2
Possible Homo sapiens genes, matched automatically to the figure's text: APP, BACE1, GBA1

Caption: The role of sphingolipids and their metabolites in CNS diseases. (A) S1P and ceramide bind to β‐secretases and γ‐secretases and BACE1, facilitating the conversion of APP to Aβ. Elevated GM1 levels form GM1‐Aβ complexes, promoting the conversion of Aβ monomers into toxic oligomers. S1P enhances the PI3K pathway, while ceramide activates the PP2A pathway, impacting the downstream Akt/GSK‐3β pathway and ultimately affecting tau phosphorylation. Tau protein stimulates SMase, promoting ceramide accumulation, leading to further aggregation of p‐tau. (B) Mutant glucocerebrosidase 1 (GBA1) synthesizes mutant β‐GCase, disrupting lysosomal clearance of α‐synuclein aggregates. As a result, α‐synuclein monomers and oligomers accumulate within the cell. (C) Sites of action of S1P in the CNS in MS
